Curated chemical-gene interactions, Comparative Toxicogenomics Database (part 14 of 31)
Organism: Homo sapiens

- [INS protein co-treated with Dexamethasone co-treated with 1-Methyl-3-isobutylxanthine co-treated with the compound co-treated with bisphenol A] results in decreased expression of KLC2 mRNA (PMID 28628672)
- [INS protein co-treated with Dexamethasone co-treated with 1-Methyl-3-isobutylxanthine co-treated with the compound co-treated with bisphenol A] results in decreased expression of KMO mRNA (PMID 28628672)
- [INS protein co-treated with Dexamethasone co-treated with 1-Methyl-3-isobutylxanthine co-treated with the compound co-treated with bisphenol A] results in decreased expression of KNL1 mRNA (PMID 28628672)
- [INS protein co-treated with Dexamethasone co-treated with 1-Methyl-3-isobutylxanthine co-treated with the compound co-treated with bisphenol A] results in decreased expression of KRT18 mRNA (PMID 28628672)
- [INS protein co-treated with Dexamethasone co-treated with 1-Methyl-3-isobutylxanthine co-treated with the compound co-treated with bisphenol A] results in decreased expression of KRT18P65 mRNA (PMID 28628672)
- [INS protein co-treated with Dexamethasone co-treated with 1-Methyl-3-isobutylxanthine co-treated with the compound co-treated with bisphenol A] results in decreased expression of KRT31 mRNA (PMID 28628672)
- [INS protein co-treated with Dexamethasone co-treated with 1-Methyl-3-isobutylxanthine co-treated with the compound co-treated with bisphenol A] results in decreased expression of KRT34 mRNA (PMID 28628672)
- [INS protein co-treated with Dexamethasone co-treated with 1-Methyl-3-isobutylxanthine co-treated with the compound co-treated with bisphenol A] results in decreased expression of LAMA1 mRNA (PMID 28628672)
- [INS protein co-treated with Dexamethasone co-treated with 1-Methyl-3-isobutylxanthine co-treated with the compound co-treated with bisphenol A] results in decreased expression of LGALS7 mRNA (PMID 28628672)
- [INS protein co-treated with Dexamethasone co-treated with 1-Methyl-3-isobutylxanthine co-treated with the compound co-treated with bisphenol A] results in decreased expression of LIAS mRNA (PMID 28628672)
- [INS protein co-treated with Dexamethasone co-treated with 1-Methyl-3-isobutylxanthine co-treated with the compound co-treated with bisphenol A] results in decreased expression of LIG1 mRNA (PMID 28628672)
- [INS protein co-treated with Dexamethasone co-treated with 1-Methyl-3-isobutylxanthine co-treated with the compound co-treated with bisphenol A] results in decreased expression of LIMS1 mRNA (PMID 28628672)
- [INS protein co-treated with Dexamethasone co-treated with 1-Methyl-3-isobutylxanthine co-treated with the compound co-treated with bisphenol A] results in decreased expression of LINC00174 mRNA (PMID 28628672)
- [INS protein co-treated with Dexamethasone co-treated with 1-Methyl-3-isobutylxanthine co-treated with the compound co-treated with bisphenol A] results in decreased expression of LINC00597 mRNA (PMID 28628672)
- [INS protein co-treated with Dexamethasone co-treated with 1-Methyl-3-isobutylxanthine co-treated with the compound co-treated with bisphenol A] results in decreased expression of LINC00965 mRNA (PMID 28628672)
- [INS protein co-treated with Dexamethasone co-treated with 1-Methyl-3-isobutylxanthine co-treated with the compound co-treated with bisphenol A] results in decreased expression of LINC01000 mRNA (PMID 28628672)
- [INS protein co-treated with Dexamethasone co-treated with 1-Methyl-3-isobutylxanthine co-treated with the compound co-treated with bisphenol A] results in decreased expression of LMBR1L mRNA (PMID 28628672)
- [INS protein co-treated with Dexamethasone co-treated with 1-Methyl-3-isobutylxanthine co-treated with the compound co-treated with bisphenol A] results in decreased expression of LMNA mRNA (PMID 28628672)
- [INS protein co-treated with Dexamethasone co-treated with 1-Methyl-3-isobutylxanthine co-treated with the compound co-treated with bisphenol A] results in decreased expression of LMNB2 mRNA (PMID 28628672)
- [INS protein co-treated with Dexamethasone co-treated with 1-Methyl-3-isobutylxanthine co-treated with the compound co-treated with bisphenol A] results in decreased expression of LRATD1 mRNA (PMID 28628672)
- [INS protein co-treated with Dexamethasone co-treated with 1-Methyl-3-isobutylxanthine co-treated with the compound co-treated with bisphenol A] results in decreased expression of LRP1 mRNA (PMID 28628672)
- [INS protein co-treated with Dexamethasone co-treated with 1-Methyl-3-isobutylxanthine co-treated with the compound co-treated with bisphenol A] results in decreased expression of LRP8 mRNA (PMID 28628672)
- [INS protein co-treated with Dexamethasone co-treated with 1-Methyl-3-isobutylxanthine co-treated with the compound co-treated with bisphenol A] results in decreased expression of LRRC37A2 mRNA (PMID 28628672)
- [INS protein co-treated with Dexamethasone co-treated with 1-Methyl-3-isobutylxanthine co-treated with the compound co-treated with bisphenol A] results in decreased expression of LTBP1 mRNA (PMID 28628672)
- [INS protein co-treated with Dexamethasone co-treated with 1-Methyl-3-isobutylxanthine co-treated with the compound co-treated with bisphenol A] results in decreased expression of LY6K mRNA (PMID 28628672)
- [INS protein co-treated with Dexamethasone co-treated with 1-Methyl-3-isobutylxanthine co-treated with the compound co-treated with bisphenol A] results in decreased expression of MACF1 mRNA (PMID 28628672)
- [INS protein co-treated with Dexamethasone co-treated with 1-Methyl-3-isobutylxanthine co-treated with the compound co-treated with bisphenol A] results in decreased expression of MACROH2A1 mRNA (PMID 28628672)
- [INS protein co-treated with Dexamethasone co-treated with 1-Methyl-3-isobutylxanthine co-treated with the compound co-treated with bisphenol A] results in decreased expression of MAFF mRNA (PMID 28628672)
- [INS protein co-treated with Dexamethasone co-treated with 1-Methyl-3-isobutylxanthine co-treated with the compound co-treated with bisphenol A] results in decreased expression of MAP2K3 mRNA (PMID 28628672)
- [INS protein co-treated with Dexamethasone co-treated with 1-Methyl-3-isobutylxanthine co-treated with the compound co-treated with bisphenol A] results in decreased expression of MAP3K14 mRNA (PMID 28628672)
- [INS protein co-treated with Dexamethasone co-treated with 1-Methyl-3-isobutylxanthine co-treated with the compound co-treated with bisphenol A] results in decreased expression of MAP3K6 mRNA (PMID 28628672)
- [INS protein co-treated with Dexamethasone co-treated with 1-Methyl-3-isobutylxanthine co-treated with the compound co-treated with bisphenol A] results in decreased expression of MARCHF4 mRNA (PMID 28628672)
- [INS protein co-treated with Dexamethasone co-treated with 1-Methyl-3-isobutylxanthine co-treated with the compound co-treated with bisphenol A] results in decreased expression of MASTL mRNA (PMID 28628672)
- [INS protein co-treated with Dexamethasone co-treated with 1-Methyl-3-isobutylxanthine co-treated with the compound co-treated with bisphenol A] results in decreased expression of MCFD2 mRNA (PMID 28628672)
- [INS protein co-treated with Dexamethasone co-treated with 1-Methyl-3-isobutylxanthine co-treated with the compound co-treated with bisphenol A] results in decreased expression of MCTP1 mRNA (PMID 28628672)
- [INS protein co-treated with Dexamethasone co-treated with 1-Methyl-3-isobutylxanthine co-treated with the compound co-treated with bisphenol A] results in decreased expression of ME1 mRNA (PMID 28628672)
- [INS protein co-treated with Dexamethasone co-treated with 1-Methyl-3-isobutylxanthine co-treated with the compound co-treated with bisphenol A] results in decreased expression of MECR mRNA (PMID 28628672)
- [INS protein co-treated with Dexamethasone co-treated with 1-Methyl-3-isobutylxanthine co-treated with the compound co-treated with bisphenol A] results in decreased expression of METTL21A mRNA (PMID 28628672)
- [INS protein co-treated with Dexamethasone co-treated with 1-Methyl-3-isobutylxanthine co-treated with the compound co-treated with bisphenol A] results in decreased expression of MFF mRNA (PMID 28628672)
- [INS protein co-treated with Dexamethasone co-treated with 1-Methyl-3-isobutylxanthine co-treated with the compound co-treated with bisphenol A] results in decreased expression of MIA2 mRNA (PMID 28628672)
- [INS protein co-treated with Dexamethasone co-treated with 1-Methyl-3-isobutylxanthine co-treated with the compound co-treated with bisphenol A] results in decreased expression of MICAL1 mRNA (PMID 28628672)
- [INS protein co-treated with Dexamethasone co-treated with 1-Methyl-3-isobutylxanthine co-treated with the compound co-treated with bisphenol A] results in decreased expression of MICU3 mRNA (PMID 28628672)
- [INS protein co-treated with Dexamethasone co-treated with 1-Methyl-3-isobutylxanthine co-treated with the compound co-treated with bisphenol A] results in decreased expression of MLKL mRNA (PMID 28628672)
- [INS protein co-treated with Dexamethasone co-treated with 1-Methyl-3-isobutylxanthine co-treated with the compound co-treated with bisphenol A] results in decreased expression of MLLT10 mRNA (PMID 28628672)
- [INS protein co-treated with Dexamethasone co-treated with 1-Methyl-3-isobutylxanthine co-treated with the compound co-treated with bisphenol A] results in decreased expression of MLXIPL mRNA (PMID 28628672)
- [INS protein co-treated with Dexamethasone co-treated with 1-Methyl-3-isobutylxanthine co-treated with the compound co-treated with bisphenol A] results in decreased expression of MMP11 mRNA (PMID 28628672)
- [INS protein co-treated with Dexamethasone co-treated with 1-Methyl-3-isobutylxanthine co-treated with the compound co-treated with bisphenol A] results in decreased expression of MOK mRNA (PMID 28628672)
- [INS protein co-treated with Dexamethasone co-treated with 1-Methyl-3-isobutylxanthine co-treated with the compound co-treated with bisphenol A] results in decreased expression of MOSMO mRNA (PMID 28628672)
- [INS protein co-treated with Dexamethasone co-treated with 1-Methyl-3-isobutylxanthine co-treated with the compound co-treated with bisphenol A] results in decreased expression of MRPL27 mRNA (PMID 28628672)
- [INS protein co-treated with Dexamethasone co-treated with 1-Methyl-3-isobutylxanthine co-treated with the compound co-treated with bisphenol A] results in decreased expression of MRPL52 mRNA (PMID 28628672)
- [INS protein co-treated with Dexamethasone co-treated with 1-Methyl-3-isobutylxanthine co-treated with the compound co-treated with bisphenol A] results in decreased expression of MRPS11 mRNA (PMID 28628672)
- [INS protein co-treated with Dexamethasone co-treated with 1-Methyl-3-isobutylxanthine co-treated with the compound co-treated with bisphenol A] results in decreased expression of MTHFD1L mRNA (PMID 28628672)
- [INS protein co-treated with Dexamethasone co-treated with 1-Methyl-3-isobutylxanthine co-treated with the compound co-treated with bisphenol A] results in decreased expression of MYCBP2 mRNA (PMID 28628672)
- [INS protein co-treated with Dexamethasone co-treated with 1-Methyl-3-isobutylxanthine co-treated with the compound co-treated with bisphenol A] results in decreased expression of MYO1C mRNA (PMID 28628672)
- [INS protein co-treated with Dexamethasone co-treated with 1-Methyl-3-isobutylxanthine co-treated with the compound co-treated with bisphenol A] results in decreased expression of MYO5A mRNA (PMID 28628672)
- [INS protein co-treated with Dexamethasone co-treated with 1-Methyl-3-isobutylxanthine co-treated with the compound co-treated with bisphenol A] results in decreased expression of MYOF mRNA (PMID 28628672)
- [INS protein co-treated with Dexamethasone co-treated with 1-Methyl-3-isobutylxanthine co-treated with the compound co-treated with bisphenol A] results in decreased expression of MYPN mRNA (PMID 28628672)
- [INS protein co-treated with Dexamethasone co-treated with 1-Methyl-3-isobutylxanthine co-treated with the compound co-treated with bisphenol A] results in decreased expression of NAV2 mRNA (PMID 28628672)
- [INS protein co-treated with Dexamethasone co-treated with 1-Methyl-3-isobutylxanthine co-treated with the compound co-treated with bisphenol A] results in decreased expression of NBPF10 mRNA (PMID 28628672)
- [INS protein co-treated with Dexamethasone co-treated with 1-Methyl-3-isobutylxanthine co-treated with the compound co-treated with bisphenol A] results in decreased expression of NBPF11 mRNA (PMID 28628672)
- [INS protein co-treated with Dexamethasone co-treated with 1-Methyl-3-isobutylxanthine co-treated with the compound co-treated with bisphenol A] results in decreased expression of NBPF14 mRNA (PMID 28628672)
- [INS protein co-treated with Dexamethasone co-treated with 1-Methyl-3-isobutylxanthine co-treated with the compound co-treated with bisphenol A] results in decreased expression of NCEH1 mRNA (PMID 28628672)
- [INS protein co-treated with Dexamethasone co-treated with 1-Methyl-3-isobutylxanthine co-treated with the compound co-treated with bisphenol A] results in decreased expression of NCOA6 mRNA (PMID 28628672)
- [INS protein co-treated with Dexamethasone co-treated with 1-Methyl-3-isobutylxanthine co-treated with the compound co-treated with bisphenol A] results in decreased expression of NDRG4 mRNA (PMID 28628672)
- [INS protein co-treated with Dexamethasone co-treated with 1-Methyl-3-isobutylxanthine co-treated with the compound co-treated with bisphenol A] results in decreased expression of NETO2 mRNA (PMID 28628672)
- [INS protein co-treated with Dexamethasone co-treated with 1-Methyl-3-isobutylxanthine co-treated with the compound co-treated with bisphenol A] results in decreased expression of NFAT5 mRNA (PMID 28628672)
- [INS protein co-treated with Dexamethasone co-treated with 1-Methyl-3-isobutylxanthine co-treated with the compound co-treated with bisphenol A] results in decreased expression of NICOL1 mRNA (PMID 28628672)
- [INS protein co-treated with Dexamethasone co-treated with 1-Methyl-3-isobutylxanthine co-treated with the compound co-treated with bisphenol A] results in decreased expression of NKTR mRNA (PMID 28628672)
- [INS protein co-treated with Dexamethasone co-treated with 1-Methyl-3-isobutylxanthine co-treated with the compound co-treated with bisphenol A] results in decreased expression of NMRAL2P mRNA (PMID 28628672)
- [INS protein co-treated with Dexamethasone co-treated with 1-Methyl-3-isobutylxanthine co-treated with the compound co-treated with bisphenol A] results in decreased expression of NOL8 mRNA (PMID 28628672)
- [INS protein co-treated with Dexamethasone co-treated with 1-Methyl-3-isobutylxanthine co-treated with the compound co-treated with bisphenol A] results in decreased expression of NOTCH2NLA mRNA (PMID 28628672)
- [INS protein co-treated with Dexamethasone co-treated with 1-Methyl-3-isobutylxanthine co-treated with the compound co-treated with bisphenol A] results in decreased expression of NOXA1 mRNA (PMID 28628672)
- [INS protein co-treated with Dexamethasone co-treated with 1-Methyl-3-isobutylxanthine co-treated with the compound co-treated with bisphenol A] results in decreased expression of NPIPA1 mRNA (PMID 28628672)
- [INS protein co-treated with Dexamethasone co-treated with 1-Methyl-3-isobutylxanthine co-treated with the compound co-treated with bisphenol A] results in decreased expression of NPIPB1P mRNA (PMID 28628672)
- [INS protein co-treated with Dexamethasone co-treated with 1-Methyl-3-isobutylxanthine co-treated with the compound co-treated with bisphenol A] results in decreased expression of NPIPB5 mRNA (PMID 28628672)
- [INS protein co-treated with Dexamethasone co-treated with 1-Methyl-3-isobutylxanthine co-treated with the compound co-treated with bisphenol A] results in decreased expression of NPM1P8 mRNA (PMID 28628672)
- [INS protein co-treated with Dexamethasone co-treated with 1-Methyl-3-isobutylxanthine co-treated with the compound co-treated with bisphenol A] results in decreased expression of NSUN5 mRNA (PMID 28628672)
- [INS protein co-treated with Dexamethasone co-treated with 1-Methyl-3-isobutylxanthine co-treated with the compound co-treated with bisphenol A] results in decreased expression of NSUN5P1 mRNA (PMID 28628672)
- [INS protein co-treated with Dexamethasone co-treated with 1-Methyl-3-isobutylxanthine co-treated with the compound co-treated with bisphenol A] results in decreased expression of NUDT14 mRNA (PMID 28628672)
- [INS protein co-treated with Dexamethasone co-treated with 1-Methyl-3-isobutylxanthine co-treated with the compound co-treated with bisphenol A] results in decreased expression of OCIAD2 mRNA (PMID 28628672)
- [INS protein co-treated with Dexamethasone co-treated with 1-Methyl-3-isobutylxanthine co-treated with the compound co-treated with bisphenol A] results in decreased expression of OIP5 mRNA (PMID 28628672)
- [INS protein co-treated with Dexamethasone co-treated with 1-Methyl-3-isobutylxanthine co-treated with the compound co-treated with bisphenol A] results in decreased expression of OLFML2A mRNA (PMID 28628672)
- [INS protein co-treated with Dexamethasone co-treated with 1-Methyl-3-isobutylxanthine co-treated with the compound co-treated with bisphenol A] results in decreased expression of OR8B8 mRNA (PMID 28628672)
- [INS protein co-treated with Dexamethasone co-treated with 1-Methyl-3-isobutylxanthine co-treated with the compound co-treated with bisphenol A] results in decreased expression of ORC2 mRNA (PMID 28628672)
- [INS protein co-treated with Dexamethasone co-treated with 1-Methyl-3-isobutylxanthine co-treated with the compound co-treated with bisphenol A] results in decreased expression of ORC6 mRNA (PMID 28628672)
- [INS protein co-treated with Dexamethasone co-treated with 1-Methyl-3-isobutylxanthine co-treated with the compound co-treated with bisphenol A] results in decreased expression of ORM1 mRNA (PMID 28628672)
- [INS protein co-treated with Dexamethasone co-treated with 1-Methyl-3-isobutylxanthine co-treated with the compound co-treated with bisphenol A] results in decreased expression of OSBPL3 mRNA (PMID 28628672)
- [INS protein co-treated with Dexamethasone co-treated with 1-Methyl-3-isobutylxanthine co-treated with the compound co-treated with bisphenol A] results in decreased expression of OSBPL6 mRNA (PMID 28628672)
- [INS protein co-treated with Dexamethasone co-treated with 1-Methyl-3-isobutylxanthine co-treated with the compound co-treated with bisphenol A] results in decreased expression of OSGEP mRNA (PMID 28628672)
- [INS protein co-treated with Dexamethasone co-treated with 1-Methyl-3-isobutylxanthine co-treated with the compound co-treated with bisphenol A] results in decreased expression of OXCT1 mRNA (PMID 28628672)
- [INS protein co-treated with Dexamethasone co-treated with 1-Methyl-3-isobutylxanthine co-treated with the compound co-treated with bisphenol A] results in decreased expression of P2RX2 mRNA (PMID 28628672)
- [INS protein co-treated with Dexamethasone co-treated with 1-Methyl-3-isobutylxanthine co-treated with the compound co-treated with bisphenol A] results in decreased expression of PABPC1 mRNA (PMID 28628672)
- [INS protein co-treated with Dexamethasone co-treated with 1-Methyl-3-isobutylxanthine co-treated with the compound co-treated with bisphenol A] results in decreased expression of PABPC3 mRNA (PMID 28628672)
- [INS protein co-treated with Dexamethasone co-treated with 1-Methyl-3-isobutylxanthine co-treated with the compound co-treated with bisphenol A] results in decreased expression of PAICS mRNA (PMID 28628672)
- [INS protein co-treated with Dexamethasone co-treated with 1-Methyl-3-isobutylxanthine co-treated with the compound co-treated with bisphenol A] results in decreased expression of PAK1IP1 mRNA (PMID 28628672)
- [INS protein co-treated with Dexamethasone co-treated with 1-Methyl-3-isobutylxanthine co-treated with the compound co-treated with bisphenol A] results in decreased expression of PCDHGA12 mRNA (PMID 28628672)
- [INS protein co-treated with Dexamethasone co-treated with 1-Methyl-3-isobutylxanthine co-treated with the compound co-treated with bisphenol A] results in decreased expression of PCDHGA2 mRNA (PMID 28628672)
- [INS protein co-treated with Dexamethasone co-treated with 1-Methyl-3-isobutylxanthine co-treated with the compound co-treated with bisphenol A] results in decreased expression of PCLAF mRNA (PMID 28628672)
- [INS protein co-treated with Dexamethasone co-treated with 1-Methyl-3-isobutylxanthine co-treated with the compound co-treated with bisphenol A] results in decreased expression of PDK1 mRNA (PMID 28628672)
- [INS protein co-treated with Dexamethasone co-treated with 1-Methyl-3-isobutylxanthine co-treated with the compound co-treated with bisphenol A] results in decreased expression of PDXDC2P mRNA (PMID 28628672)
- [INS protein co-treated with Dexamethasone co-treated with 1-Methyl-3-isobutylxanthine co-treated with the compound co-treated with bisphenol A] results in decreased expression of PDXK mRNA (PMID 28628672)
- [INS protein co-treated with Dexamethasone co-treated with 1-Methyl-3-isobutylxanthine co-treated with the compound co-treated with bisphenol A] results in decreased expression of PES1 mRNA (PMID 28628672)
- [INS protein co-treated with Dexamethasone co-treated with 1-Methyl-3-isobutylxanthine co-treated with the compound co-treated with bisphenol A] results in decreased expression of PFKP mRNA (PMID 28628672)
- [INS protein co-treated with Dexamethasone co-treated with 1-Methyl-3-isobutylxanthine co-treated with the compound co-treated with bisphenol A] results in decreased expression of PFN1 mRNA (PMID 28628672)
- [INS protein co-treated with Dexamethasone co-treated with 1-Methyl-3-isobutylxanthine co-treated with the compound co-treated with bisphenol A] results in decreased expression of PFN1P2 mRNA (PMID 28628672)
- [INS protein co-treated with Dexamethasone co-treated with 1-Methyl-3-isobutylxanthine co-treated with the compound co-treated with bisphenol A] results in decreased expression of PGGHG mRNA (PMID 28628672)
- [INS protein co-treated with Dexamethasone co-treated with 1-Methyl-3-isobutylxanthine co-treated with the compound co-treated with bisphenol A] results in decreased expression of PHF20L1 mRNA (PMID 28628672)
- [INS protein co-treated with Dexamethasone co-treated with 1-Methyl-3-isobutylxanthine co-treated with the compound co-treated with bisphenol A] results in decreased expression of PHLDA2 mRNA (PMID 28628672)
- [INS protein co-treated with Dexamethasone co-treated with 1-Methyl-3-isobutylxanthine co-treated with the compound co-treated with bisphenol A] results in decreased expression of PI4KA mRNA (PMID 28628672)
- [INS protein co-treated with Dexamethasone co-treated with 1-Methyl-3-isobutylxanthine co-treated with the compound co-treated with bisphenol A] results in decreased expression of PI4KB mRNA (PMID 28628672)
- [INS protein co-treated with Dexamethasone co-treated with 1-Methyl-3-isobutylxanthine co-treated with the compound co-treated with bisphenol A] results in decreased expression of PKD1L2 mRNA (PMID 28628672)
- [INS protein co-treated with Dexamethasone co-treated with 1-Methyl-3-isobutylxanthine co-treated with the compound co-treated with bisphenol A] results in decreased expression of PKM mRNA (PMID 28628672)
- [INS protein co-treated with Dexamethasone co-treated with 1-Methyl-3-isobutylxanthine co-treated with the compound co-treated with bisphenol A] results in decreased expression of PLCB1 mRNA (PMID 28628672)
- [INS protein co-treated with Dexamethasone co-treated with 1-Methyl-3-isobutylxanthine co-treated with the compound co-treated with bisphenol A] results in decreased expression of PLCH2 mRNA (PMID 28628672)
- [INS protein co-treated with Dexamethasone co-treated with 1-Methyl-3-isobutylxanthine co-treated with the compound co-treated with bisphenol A] results in decreased expression of PLEC mRNA (PMID 28628672)
- [INS protein co-treated with Dexamethasone co-treated with 1-Methyl-3-isobutylxanthine co-treated with the compound co-treated with bisphenol A] results in decreased expression of PLEKHA1 mRNA (PMID 28628672)
- [INS protein co-treated with Dexamethasone co-treated with 1-Methyl-3-isobutylxanthine co-treated with the compound co-treated with bisphenol A] results in decreased expression of PLEKHG4 mRNA (PMID 28628672)
- [INS protein co-treated with Dexamethasone co-treated with 1-Methyl-3-isobutylxanthine co-treated with the compound co-treated with bisphenol A] results in decreased expression of PLIN3 mRNA (PMID 28628672)
- [INS protein co-treated with Dexamethasone co-treated with 1-Methyl-3-isobutylxanthine co-treated with the compound co-treated with bisphenol A] results in decreased expression of PLIN5 mRNA (PMID 28628672)
- [INS protein co-treated with Dexamethasone co-treated with 1-Methyl-3-isobutylxanthine co-treated with the compound co-treated with bisphenol A] results in decreased expression of PLK3 mRNA (PMID 28628672)
- [INS protein co-treated with Dexamethasone co-treated with 1-Methyl-3-isobutylxanthine co-treated with the compound co-treated with bisphenol A] results in decreased expression of PMEL mRNA (PMID 28628672)
- [INS protein co-treated with Dexamethasone co-treated with 1-Methyl-3-isobutylxanthine co-treated with the compound co-treated with bisphenol A] results in decreased expression of PMS1 mRNA (PMID 28628672)
- [INS protein co-treated with Dexamethasone co-treated with 1-Methyl-3-isobutylxanthine co-treated with the compound co-treated with bisphenol A] results in decreased expression of PMS2P5 mRNA (PMID 28628672)
- [INS protein co-treated with Dexamethasone co-treated with 1-Methyl-3-isobutylxanthine co-treated with the compound co-treated with bisphenol A] results in decreased expression of POM121 mRNA (PMID 28628672)
- [INS protein co-treated with Dexamethasone co-treated with 1-Methyl-3-isobutylxanthine co-treated with the compound co-treated with bisphenol A] results in decreased expression of POP1 mRNA (PMID 28628672)
- [INS protein co-treated with Dexamethasone co-treated with 1-Methyl-3-isobutylxanthine co-treated with the compound co-treated with bisphenol A] results in decreased expression of POU2F1 mRNA (PMID 28628672)
- [INS protein co-treated with Dexamethasone co-treated with 1-Methyl-3-isobutylxanthine co-treated with the compound co-treated with bisphenol A] results in decreased expression of POU5F1 mRNA (PMID 28628672)
- [INS protein co-treated with Dexamethasone co-treated with 1-Methyl-3-isobutylxanthine co-treated with the compound co-treated with bisphenol A] results in decreased expression of PPFIBP1 mRNA (PMID 28628672)
- [INS protein co-treated with Dexamethasone co-treated with 1-Methyl-3-isobutylxanthine co-treated with the compound co-treated with bisphenol A] results in decreased expression of PPIAL4A mRNA (PMID 28628672)
- [INS protein co-treated with Dexamethasone co-treated with 1-Methyl-3-isobutylxanthine co-treated with the compound co-treated with bisphenol A] results in decreased expression of PPIA mRNA (PMID 28628672)
- [INS protein co-treated with Dexamethasone co-treated with 1-Methyl-3-isobutylxanthine co-treated with the compound co-treated with bisphenol A] results in decreased expression of PPIEL mRNA (PMID 28628672)
- [INS protein co-treated with Dexamethasone co-treated with 1-Methyl-3-isobutylxanthine co-treated with the compound co-treated with bisphenol A] results in decreased expression of PPP1R15A mRNA (PMID 28628672)
- [INS protein co-treated with Dexamethasone co-treated with 1-Methyl-3-isobutylxanthine co-treated with the compound co-treated with bisphenol A] results in decreased expression of PPY mRNA (PMID 28628672)
- [INS protein co-treated with Dexamethasone co-treated with 1-Methyl-3-isobutylxanthine co-treated with the compound co-treated with bisphenol A] results in decreased expression of PRDM4 mRNA (PMID 28628672)
- [INS protein co-treated with Dexamethasone co-treated with 1-Methyl-3-isobutylxanthine co-treated with the compound co-treated with bisphenol A] results in decreased expression of PREX1 mRNA (PMID 28628672)
- [INS protein co-treated with Dexamethasone co-treated with 1-Methyl-3-isobutylxanthine co-treated with the compound co-treated with bisphenol A] results in decreased expression of PRINS mRNA (PMID 28628672)
- [INS protein co-treated with Dexamethasone co-treated with 1-Methyl-3-isobutylxanthine co-treated with the compound co-treated with bisphenol A] results in decreased expression of PRKDC mRNA (PMID 28628672)
- [INS protein co-treated with Dexamethasone co-treated with 1-Methyl-3-isobutylxanthine co-treated with the compound co-treated with bisphenol A] results in decreased expression of PRPF38B mRNA (PMID 28628672)
- [INS protein co-treated with Dexamethasone co-treated with 1-Methyl-3-isobutylxanthine co-treated with the compound co-treated with bisphenol A] results in decreased expression of PRR7 mRNA (PMID 28628672)
- [INS protein co-treated with Dexamethasone co-treated with 1-Methyl-3-isobutylxanthine co-treated with the compound co-treated with bisphenol A] results in decreased expression of PRRC2C mRNA (PMID 28628672)
- [INS protein co-treated with Dexamethasone co-treated with 1-Methyl-3-isobutylxanthine co-treated with the compound co-treated with bisphenol A] results in decreased expression of PRSS12 mRNA (PMID 28628672)
- [INS protein co-treated with Dexamethasone co-treated with 1-Methyl-3-isobutylxanthine co-treated with the compound co-treated with bisphenol A] results in decreased expression of PRUNE2 mRNA (PMID 28628672)
- [INS protein co-treated with Dexamethasone co-treated with 1-Methyl-3-isobutylxanthine co-treated with the compound co-treated with bisphenol A] results in decreased expression of PTBP2 mRNA (PMID 28628672)

Compound: Indomethacin (MeSH D007213)
